MNXR121838: methylsterol monooxygenase

Reaction: 3beta-hydroxy-4beta-methyl-5alpha-cholest-7-ene-4alpha-carbaldehyde (MNXM726155) + 2 a reduced b-type cytochrome (MNXM726611) + O2 (MNXM735438) = 2 an oxidized b-type cytochrome (MNXM726594) + 4alpha-carboxy-4beta-methyl-5alpha-cholest-7-ene-3beta-ol (MNXM740839) + H2O (WATER)
Not balanced or not checked.
Compounds:
- 3beta-hydroxy-4beta-methyl-5alpha-cholest-7-ene-4alpha-carbaldehyde (MNXM726155; chebi:16286), C29H48O2, charge 0, SMILES CC(C)CCC[C@@H](C)[C@H]1CC[C@H]2C3=CC[C@H]4[C@](C)(C=O)[C@@H](O)CC[C@]4(C)[C@H]3CC[C@]12C
- a reduced b-type cytochrome (MNXM726611; metacycM:Cytochromes-B-Reduced), C34H30FeN4O4*, charge -2, SMILES [*][Fe-2]123N4C5=CC6=[N+]1C(=CC1=C(C=C)C(C)=C(C=C7C(C)=C(CCC(=O)[O-])C(=[N+]72)C=C4C(CCC(=O)[O-])=C5C)N13)C(C)=C6C=C
- O2 (MNXM735438; chebi:15379), O2, charge 0, SMILES O=O
- an oxidized b-type cytochrome (MNXM726594; metacycM:Cytochromes-B-Oxidized), C34H30FeN4O4*, charge -1, SMILES [*][Fe-]123N4C5=CC6=[N+]1C(=CC1=C(C=C)C(C)=C(C=C7C(C)=C(CCC(=O)[O-])C(=[N+]72)C=C4C(CCC(=O)[O-])=C5C)N13)C(C)=C6C=C
- 4alpha-carboxy-4beta-methyl-5alpha-cholest-7-ene-3beta-ol (MNXM740839; chebi:58387), C29H47O3, charge -1, SMILES CC(C)CCC[C@@H](C)[C@H]1CC[C@H]2C3=CC[C@@H]4[C@](C)(CC[C@H](O)[C@@]4(C)C(=O)[O-])[C@H]3CC[C@]12C
- H2O (WATER; mnx:WATER), H2O, charge 0, SMILES [H]O[H]

The same reaction in each source database:
- MetaCyc RXN-6269 (methylsterol monooxygenase; 4,4-dimethyl-5alpha-cholest-7-en-3beta-ol,NAD(P)H:oxygen oxidoreductase (hydroxylating); 4,4-dimethyl-5alpha-cholest-7-en-3beta-ol,hydrogen-donor:oxygen oxidoreductase (hydroxylating); 4-methylsterol oxidase; methylsterol hydroxylase): 3beta-hydroxy-4beta-methyl-5alpha-cholest-7-ene-4alpha-carbaldehyde + 2 a ferrocytochrome b5 + dioxygen + H+ => 3beta-hydroxy-4beta-methyl-5alpha-cholest-7-ene-4alpha-carboxylate + 2 a ferricytochrome b5 + H2O
